Relations of Homo sapiens CYP4A22 in KEGG, through Pathway Commons
Pathway Commons derived these pairs by rule from the database's reactions. Any PMIDs belong to those reactions, and may not test the pair.

CYP4A22 catalyses a step that follows the step catalysed by ACOT4; CYP3A43; LIPA; LPL.
CYP4A22 catalyses a step that precedes the step catalysed by CYP3A43.